8-amino-8-demethylriboflavin (cpd35090) in ModelSEED biochemistry

formula C16H19N5O6, charge 0, mass 376.348; SMILES Cc1cc2nc3c(=O)[nH]c(=O)nc-3n(C[C@H](O)[C@H](O)[C@H](O)CO)c2cc1N; InChIKey BZHBNLOEUZEUOA-LOWVWBTDSA-N

Synonyms: 1-(8-amino-7-methyl-2,4-dioxo-2H-benzo[g]pteridin-3-id-10(4H)-yl)-1-deoxy-D-ribitol

MetaCyc CPD-19835; ChEBI 136518

Formed in:
- H2O + 8-amino-8-demethylriboflavin 5'-phosphate => Phosphate + 8-amino-8-demethylriboflavin (rxn44399)
Consumed in:
- S-Adenosyl-L-methionine + 8-amino-8-demethylriboflavin <=> S-Adenosyl-homocysteine + H+ + 8-demethyl-8-(methylamino)riboflavin (rxn41301)
- 2 S-Adenosyl-L-methionine + 8-amino-8-demethylriboflavin <=> 2 S-Adenosyl-homocysteine + 2 H+ + 8-demethyl-8-(dimethylamino)riboflavin (rxn43020, EC 2.1.1.343)